Regulator: SMC1A
Type: protein
Organism: Homo sapiens
Identifier: Q14683
Protein name: Structural maintenance of chromosomes protein 1A

Targets:
SMC1A is a component of Cohesin complex (complex). PMID 28430577
SMC1A is a component of RAD21L Cohesin complex (complex). PMID 21242291